MNXR130274: aldehyde dehydrogenase [NAD(P)+]

Reaction: butanal (MNXM1017) + NADP(+) (MNXM5) + H2O (WATER) = 2 H(+) (MNXM1) + butanoate (MNXM458) + NADPH (MNXM738702)
Mass and charge balanced.
Compounds:
- butanal (MNXM1017; chebi:15743), C4H8O, charge 0, SMILES CCCC=O
- NADP(+) (MNXM5; chebi:58349), C21H25N7O17P3, charge -3, SMILES NC(=O)C1=CC=C[N+]([C@@H]2O[C@H](COP(=O)([O-])OP(=O)([O-])OC[C@H]3O[C@@H](N4C=NC5=C4N=CN=C5N)[C@H](OP(=O)([O-])[O-])[C@@H]3O)[C@@H](O)[C@H]2O)=C1
- H2O (WATER; mnx:WATER), H2O, charge 0, SMILES [H]O[H]
- H(+) (MNXM1; mnx:PROTON), H, charge 1, SMILES [H+]
- butanoate (MNXM458; chebi:17968), C4H7O2, charge -1, SMILES CCCC(=O)[O-]
- NADPH (MNXM738702; chebi:57783), C21H26N7O17P3, charge -4, SMILES NC(=O)C1=CN([C@@H]2O[C@H](COP(=O)([O-])OP(=O)([O-])OC[C@H]3O[C@@H](N4C=NC5=C4N=CN=C5N)[C@H](OP(=O)([O-])[O-])[C@@H]3O)[C@@H](O)[C@H]2O)C=CC1
EC numbers: 1.2.1.19 (aminobutyraldehyde dehydrogenase); 1.2.1.3 (aldehyde dehydrogenase (NAD(+))); 1.2.1.4 (aldehyde dehydrogenase (NADP(+))); 1.2.1.5 (aldehyde dehydrogenase [NAD(P)(+)])

The same reaction in each source database:
- Rhea 76659: butanal + NADP(+) + H2O = butanoate + NADPH + 2 H(+)
- SABIO-RK 11134: H2O + NADP+ + Butanal = H+ + NADPH + Butanoate
- ModelSEED rxn36389 (aldehyde dehydrogenase [NAD(P)+]; ALDEHYDE-DEHYDROGENASE-NADORNOP+-RXN.c.metaexp.BUTANAL_BUTYRIC_ACID_NADP_NADPH; ALDH; aldehyde:NAD(P)+ oxidoreductase): H2O + NADP + Butanal = NADPH + 2 H+ + Butyrate
